RS41A
Homo sapiens, Comparative Toxicogenomics Database, MeSH C572497

Interactions in context:
- RS41A inhibits the reaction [cyclohexyl methylphosphonofluoridate binds to and results in decreased activity of ACHE protein] (PMID 22975155)
- RS41A inhibits the reaction [Paraoxon binds to and results in decreased activity of ACHE protein] (PMID 22975155)
- RS41A inhibits the reaction [Sarin binds to and results in decreased activity of ACHE protein] (PMID 22975155)
- RS41A inhibits the reaction [tabun results in decreased activity of ACHE protein] (PMID 22960624)
- RS41A inhibits the reaction [VX-agent binds to and results in decreased activity of ACHE protein] (PMID 22975155)
